EC 1.11.1.6: catalase (BRENDA) (part 4 of 14)
Reaction: 2 H2O2

Cofactors (continued):
- heme (heme b); Homo sapiens, Saccharomyces cerevisiae, Bos taurus, Pseudomonas aeruginosa, Serratia marcescens, Brucella abortus, Proteus mirabilis, Bacteroides fragilis, Micrococcus luteus, Helicobacter pylori, Xanthomonas campestris, Pseudomonas syringae, Bordetella pertussis, Listeria seeligeri [Switala 2002]
- heme (heme d); Escherichia coli, Aspergillus niger [Switala 2002]
- heme (in wild-type, primarily high-spin. In mutant Y111A, substantial increase in hexa-coordinate low-spin heme); Escherichia coli [Moore 2008b]
- heme (isoenzymes I and II contain protoheme, isoenzyme II contains chlorine-type heme); Cytobacillus firmus [Hicks 1995]
- heme (one molecule heme per subunit); Candida tropicalis, Zavarzinia compransoris [Yamada 1982, Nies 1982]
- heme (protoheme IX); Cereibacter sphaeroides, Zavarzinia compransoris, Bos taurus, Micrococcus luteus, Equus caballus [Terzenbach 1998, Nies 1982, Schonbaum 1976]
- heme (protoporphyrin IX, protein displays a Soret peak at 405 nm); Acinetobacter sp. YS0810 [Fu 2014]
- heme (substrate isonicotinic hydrazide binds with high affinity to a small protion of ferric enzyme in a six-coordinate heme iron form, binding is associated with a large enthalpie loss. Binding parameters do not depend on pH in the range of pH 5-8); Mycobacterium tuberculosis [Zhao 2007]
- heme (the active site of the enzyme contains heme); Bacillus sp. (in: Bacteria) [Wang 2008]
- heme (the homotetramer contains a heme d in each active site); Mycothermus thermophilus [Karakus 2018]
- heme (the monofunctional catalase contains a chlorine-type heme, the catalase-peroxidase has protoheme IX); Penicillium simplicissimum [Fraaije 1996]
- heme (three molecules protoheme IX per tetramer); Vibrio rumoiensis [Yumoto 2000]
- heme c (8 molecules per teramer); Thermus brockianus [Thompson 2003]
- NADPH (Each monomer contains a NADPH bound on the surface of each monomer by 12 amino acid residues and protects the enzyme from oxidation by its substrate, H2O2); Eriocheir sinensis [Wang 2013]
- NADPH (deduced from sequence); Haliotis discus discus [Ekanayake 2008]

Metals and ions:
- effects of mineral sorbents on enzyme activity, binding capacities, overview; Talaromyces piceae [Eremin 2004]
- enzyme contains no heme and no Fe2+; Pyrobaculum calidifontis [Amo 2002]
- no acatalase acivit with Zn2+ or Mn2+-substituted enzyme; Escherichia coli [Kamat 2011]
- Cu2+ (less than 0.2 g-atom cupper per mol enzyme); Neurospora crassa [Jacob 1979a]
- Fe2+ (TvC-II, heme-containing); Trigonopsis variabilis [Monti 2003]
- Fe2+ (contains 1 atom Fe2+ per homodimer); Oceanobacillus oncorhynchi [Calandrelli 2008]
- Fe2+ (enzyme contains heme); Escherichia coli [Varnado 2004]
- Fe2+ (enzyme-bound, [FeII/FeII]-enzyme, required for activity. Disproportionation of H2O2 by the iron-bound enzyme involves the cycling of the binuclear metal center between the di-ferric and di-ferrous oxidation states); Escherichia coli [Kamat 2011]
- Fe2+ (heme-containing enzyme); Enterococcus faecalis [Frankenberg 2002]
- Fe3+ (1 mM, 140% of initial activity); Pigmentiphaga sp. DL-8 [Dong 2015]
- Fe3+ (the active site of the enzyme contains Fe3+); Bacillus sp. (in: Bacteria) [Wang 2008]
- Iron (1 mol iron per subunit); Candida tropicalis [Yamada 1982]
- Iron (3.4 g-atom iron per mol enzyme); Neurospora crassa [Jacob 1979a]
- Iron (heme); Bacillus anthracis [Rahi 2011]
- Iron (one iron atom per subunit); Thermoascus aurantiacus [Wang 1998]
- Iron (presence of a ferric component); Rhodospirillum rubrum [Lee 2007]
- K+ (stimulatory effect at 2 mM); Oceanobacillus oncorhynchi [Calandrelli 2008]
- Mg2+ (1 mM, 109% of initial activity); Pigmentiphaga sp. DL-8 [Dong 2015]
- Mg2+ (stimulatory effect at 2 mM); Oceanobacillus oncorhynchi [Calandrelli 2008]
- Mn2+ (activates at 0.001 mM in vivo, 1.32 atoms bound per subunit); Pyrobaculum calidifontis [Amo 2002]
- Mn2+ (required for catalase activity); Mycobacterium sp. [Ro 2003]
- Mn2+ (stimulatory effect at 2 mM); Oceanobacillus oncorhynchi [Calandrelli 2008]
- Na+ (stimulatory effect at 2 mM); Oceanobacillus oncorhynchi [Calandrelli 2008]
- NaCl (there is a stimulation of catalase by addition of NaCl 10 mM (176%)); Oceanobacillus oncorhynchi [Calandrelli 2008]

Activators (+):
- 3alpha-hydroxy tibolone has no activating effect; Homo sapiens [Petit 2009]
- H2O2 induces enzyme expression; Paracoccidioides brasiliensis [Moreira 2004]
- addition of non-toxic concentrations of H2O2 to cultured THP-1 cells neither influences catalase activity nor mRNA expression levels and activity of cathepsins; Homo sapiens [Herve-Grepinet 2008]
- daidzein shows a significant induction of catalase promoter activity at 0.1 mM in a reporter gene assay and at 0.2 mM in Northern blot experiments; Rattus norvegicus [Kampkoetter 2008]
- in planta, activity increases dramatically about 8 h after infection of host tobacco plants; Phytophthora nicotianae [Blackman 2008]
- increased activity of catalase in tumor cells recombinantly overexpressing IGFBP-2 probably mediated through IGF-independent mechanisms; Mus musculus, Homo sapiens [Hoeflich 2003]
- no effect by 0.01 mM hydrogen peroxide or 100 nM paraquat, 3.4fold increase in intracellular activity by elimination of thiosulfate from the aerobic growth medium; Pyrobaculum calidifontis [Amo 2002]
- stimulation of the enzyme by natural and artificial drying; Helianthus annuus [Bailly 2004]
- strong induction of both catalase and bifunctional catalase-peroxidase by raising the intracelllar H2O2 level with paraquat, but not by exogenous H2O2; Frankia sp. R43 [Tavares 2003]
- the activity of CatA increases when the fungus is grown under endogenous oxidative stress, i.e. in oleic acid. CatP and PbCatC demonstrat no alteration in activity under these conditions; Paracoccidioides brasiliensis [Chagas 2008]
- the periplasmic enzyme is dependent on the twin-arginine target protein KapA for activity; Helicobacter pylori [Harris 2003]
- 3-Amino-1,2,4-triazole (18% activation of catalase activity and unaltered peroxidase activity at 0.1 mM, 56% activation of catalase activity and 21% activation of peroxidase activity at 10 mM); Mycobacterium sp. [Ro 2003]
- all-trans-retinol (treatment of cultured Sertoli cells leads to activation of catalase by increasing its protein content, but without alteration of its mRNA expression. Retinol treatment also increases cell lipoperoxidation and intracellular reactive species production. All effects induced by retinol are inhibited by the antioxidant Trolox); Rattus norvegicus [Gelain 2008]
- AnkB (the periplasmic ankyrin-like protein is required for optimal catalase B (KatB) activity and resistance to hydrogen peroxide); Pseudomonas aeruginosa [Howell 2000]
- bensulfuron methyl; Escherichia coli [Lue 2009]
- bensulfuron methyl (the catalase activity is higher with bensulfuron-methyl than with quinclorac); Stenotrophomonas maltophilia [Lue 2009]
- Ca2+ (stimulates); Vigna mungo [Kandukuri 2012]
- chloramphenicol (24% activation at 0.1 mM in 1 min); Pseudomonas syringae [Klotz 1995]
- Fe2+ (the catalase activity shows a strong positive dependence on the intracellular iron concentration in Fe-replete medium and low activity under Fe-limited growth conditions); Azotobacter chroococcum [Krallish 2009]
- hemin (0.002-0.01 mM required for half-maximal to maximal enzyme production); Enterococcus faecalis [Frankenberg 2002]
- histidine (stimulation); Escherichia coli [Claiborne 1979]
- Ibuprofen (induces a variety of enzymes associated with the oxidative stress response, including catalase, glucose-6-phosphate-dehydrogenase, and aldehyde reductase in a dose-related manner); Priestia megaterium [English 1997]
- imidazole (2fold activation at 10 mM); Escherichia coli [Claiborne 1979]
- imidazole (up to 20 mM: enhancement of Vmax); Zavarzinia compransoris [Nies 1982]
- Leucine-enkephalin (the intracellular and extracellular CAT activity is increased with increasing concentration (0.001-0.05 mg/ml) of leucine-enkephalin); Crassostrea gigas [Liu 2008]
- Mg2+ (stimulates); Vigna mungo [Kandukuri 2012]
- Mn2+ (stimulates); Vigna mungo [Kandukuri 2012]
- NaCl (highest activity for catalase at 2 M, for peroxidase at 1 M); Halobacterium salinarum [Brown-Petersen 1993]
- NADPH (addition of NADPH stimulates the activity of CatP in a dose-dependent manner most likely by preventing the inactivation from oxidative damage through its substrate H2O2); Paracoccidioides brasiliensis [Chagas 2010]
- Ni2+ (stimulates); Vigna mungo [Kandukuri 2012]
- peracetic acid (low doses induce enzyme promoter activity and increase total enzymic activity in cell extracts); Pseudomonas putida [Anderson 2001]
- phosphatidylcholine; Paracoccus denitrificans [Hilbers 2013]
- progesterone receptor isoform B; Homo sapiens [Petit 2009]
- quinclorac; Escherichia coli, Stenotrophomonas maltophilia [Lue 2009]
- retinal (retinal (0.007 and 0.014 mM) increases CAT activity after 24 h of treatment); Rattus norvegicus [Pasquali 2008]
- retinoic acid (retinoic acid (100 nM and 0.001 mM) increases CAT activity after 24 h of treatment); Rattus norvegicus [Pasquali 2008]
- Sodium arsenate (CAT activity is activated by 200 mM arsenate up to 120% compared to the control); Bos taurus [Kertulis-Tartar 2009]
- Sodium arsenate (CAT activity is activated by 200 mM arsenate up to 133% compared to the control); Pteris ensiformis [Kertulis-Tartar 2009]
- Sodium arsenate (CAT activity is activated by 200 mM arsenate up to 300% compared to the control); Pteris vittata [Kertulis-Tartar 2009]
- Tris (stimulation at 10 mM); Escherichia coli [Claiborne 1979]

Inhibitors (-):
- Ni2+, Ca2+, Mg2+ and Mn2+ have both enhancing and inhibitory effects; Vigna mungo [Kandukuri 2012]
- acetazolamide and nitrate at concentrations up to 0.1 mM do not inhibit erythrocytic CAT activity; Homo sapiens [Boehmer 2011]
- detailed comparison of inhibitors; Aspergillus niger, Bacteroides fragilis, Bordetella pertussis, Bos taurus, Brucella abortus, Escherichia coli, Helicobacter pylori, Homo sapiens, Listeria seeligeri, Micrococcus luteus, Proteus mirabilis, Pseudomonas aeruginosa, Pseudomonas syringae, Saccharomyces cerevisiae, Serratia marcescens, Xanthomonas campestris [Switala 2002]
- enzyme inhibition by flavonoids, structure-function relationship, overview; Bos taurus [Krych 2013]
- exposure to white light of nearly 0.800 mE per square meter and second for 120 min at 25°C inactivates the wild-type enzyme activity by about 50%; Oryza sativa [Mondal 2008]
- incubation in the light clearly inhibits the activity of catalase, about 40% of the activity is lost within 2 h and only 25% remain after 5 h of incubation in the light; Chlamydomonas reinhardtii [Shao 2008]
- no effect by 0.01 mM hydrogen peroxide or 100 nM paraquat; Pyrobaculum calidifontis [Amo 2002]
- no inhibition by H2O2 up to 450 mM; Thermus brockianus [Thompson 2003]
- no reduction of TvC-II by dithionite; Trigonopsis variabilis [Monti 2003]
- not inhibited by exposure of cells to 3-amino-1,2,4-triazole; Burkholderia cenocepacia [Charalabous 2007]
- oxygenation of active site residues, inhibiting catalase activity, occurs via release of hydroxyl radicals; Escherichia coli [Kamat 2011]
- telomerase deficiency reduces catalase activity; Mus musculus [Perez-Rivero 2008]
- tissue necrosis factor-alpha treatment causes downregulation of catalase expression in MCF-7, Caco-2 and Hct-116 cancer cell lines; Homo sapiens [Luepertz 2008]
- (+)-catechin; Bos taurus [Krych 2013]
- (-)-epigallocatechin; Bos taurus [Krych 2013]
- 1H-[1,2,4]oxadiazolo[4,3-a]quinoxalin-1-one; Homo sapiens [Boehmer 2011]
- 2,2'-azino-bis(3-ethylbenzthiazoline-6-sulfonic acid) (inhibition is pH-dependent. Lowest concentration where inhibition is observed is 1.2 mM at pH 4.5, 0.6 mM at pH 4.3, 0.3 mM at pH 4.0); Escherichia coli [Moore 2008a]
- 2-mercaptoethanol; Aspergillus niger, Bacteroides fragilis, Bordetella pertussis, Bos taurus, Brucella abortus, Escherichia coli, Helicobacter pylori, Homo sapiens, Listeria seeligeri, Micrococcus luteus, Proteus mirabilis, Pseudomonas aeruginosa, Pseudomonas syringae, Saccharomyces cerevisiae, Serratia marcescens, Xanthomonas campestris, Medicago sativa, Phaseolus vulgaris [Switala 2002, Tejera Garcia 2007]
- 2-mercaptoethanol (30 mM, 14% residual activity); Scedosporium boydii [Mina 2015]
- 2-mercaptoethanol (36% inhibition at 1 mM); Cereibacter sphaeroides [Terzenbach 1998]
- 2-mercaptoethanol (50% inhibition at 3 mM); Beta vulgaris var. cicla [Dincer 2001]
- 2-mercaptoethanol (complete inactivation); Capra capra [Miyahara 1978]
- 2-mercaptoethanol (complete inhibition at 23 mM, summation effect with p-chloromercuribenzoate); Capra capra [Chatterjee 1993]
- 2-mercaptoethanol (rapid inactivation); Lens culinaris [Schiefer 1976]
- 2-mercaptoethanol slight inhibition for all three isoforms at 10 mM; Zea mays [Chandlee 1983]
- 3-Amino-1,2,4-triazole; Mus musculus, Homo sapiens, Chlamydomonas reinhardtii [Perez-Rivero 2008, Coe 2008, Shao 2008]
- 3-Amino-1,2,4-triazole (1 mM, 86% inhibition); Acinetobacter sp. YS0810 [Fu 2014]
- 3-Amino-1,2,4-triazole (10 mM, 26% residual activity); Rhodospirillum rubrum [Lee 2007]
- 3-Amino-1,2,4-triazole (10 mM, 81% inhibition); Rhodospirillum rubrum [Kang 2006]
- 3-Amino-1,2,4-triazole (3-amino-1,2,4-triazole at concentrations of 10 mM has no inhibition on the activity); Oceanobacillus oncorhynchi [Calandrelli 2008]
- 3-Amino-1,2,4-triazole (4 mM, 38% residual activity); Scedosporium boydii [Mina 2015]
- 3-Amino-1,2,4-triazole (500 microM reduces the reactivity of catalase to 50%); Ruegeria pomeroyi DSS-3 [Jeoung 2007]
- 3-Amino-1,2,4-triazole (TvC-I and TvC-II, inactivation); Trigonopsis variabilis [Monti 2003]
- 3-Amino-1,2,4-triazole (inhibitory. Inhibition of extracellular catalase activity leads to a striking inactivation of secreted cysteine cathepsins); Homo sapiens [Herve-Grepinet 2008]
- 3-Amino-1,2,4-triazole (potent catalase inhibitor, maximum inhibition at 10 mM); Homo sapiens [Petit 2009]
- 3-Amino-1,2,4-triazole (specific irreversible inhibitor, complete inhibition at 20 mM); Paracoccidioides brasiliensis [Chagas 2010]
- 3-Amino-1,2,4-triazole (strong inhibition); Thermus brockianus, Xanthomonas campestris [Thompson 2003, Chauvatcharin 2003]
- 3-Amino-1,2,4-triazole (very weak inhibitor of erythrocytic CAT activity); Homo sapiens [Boehmer 2011]
- 3-amino-1H-1,2,4-triazole; Aspergillus nidulans, Aspergillus niger, Bacteroides fragilis, Bordetella pertussis, Bos taurus, Brucella abortus, Escherichia coli, Helicobacter pylori, Homo sapiens, Listeria seeligeri, Micrococcus luteus, Proteus mirabilis, Pseudomonas aeruginosa, Pseudomonas syringae, Saccharomyces cerevisiae, Serratia marcescens, Xanthomonas campestris [Peraza 2002, Switala 2002]
- 3-amino-1H-1,2,4-triazole (33% inactivation at 20 mM in 2.5 h); Halobacterium salinarum [Brown-Peterson 1995]
- 3-amino-1H-1,2,4-triazole (50% inactivation in 1 h); Neurospora crassa [Peraza 2002]
- 3-amino-1H-1,2,4-triazole (56% inactivation at 20 mM); Vibrio rumoiensis [Yumoto 2000]
- 3-amino-1H-1,2,4-triazole (59% inhibition at 20 mM); Micrococcus luteus [Nadler 1986]
- 3-amino-1H-1,2,4-triazole (90% inhibition at 20 mM); Rhodospirillum rubrum [Nadler 1986]
- 3-amino-1H-1,2,4-triazole (98% inhibition at 10 mM); Pseudomonas syringae [Klotz 1995]
- 3-amino-1H-1,2,4-triazole (IC50: 80 mM); Methanosarcina barkeri [Shima 1999]
- 3-amino-1H-1,2,4-triazole (exclusive in vivo inhibitor); Homo sapiens [Aebi 1983]
- 3-amino-1H-1,2,4-triazole (isoenzyme HPI: 25% inhibition at 10 mM, isoenzyme HPII: 70-80% inhibition at 10 mM); Escherichia coli [Meir 1985]
- 3-amino-1H-1,2,4-triazole (no effect on catalase-peroxidase enzyme); Penicillium simplicissimum [Fraaije 1996]
- 3-amino-1H-1,2,4-triazole (not inhibitory); Halobacterium salinarum, Escherichia coli, Rhodobacter capsulatus [Brown-Petersen 1993, Nadler 1986]
- 3-amino-1H-1,2,4-triazole (reaction occurs only in vivo, irreversible inhibition); Bos taurus [Schonbaum 1976]
- 3-amino-1H-1,2,4-triazole (retains 38% of its initial activity in the presence of 40 mM); Aspergillus nidulans [Calera 2000]
- 3-amino-1H-1,2,4-triazole strong inhibition for isoforms Cat-1, Cat-2, 32% inhibition for isoform Cat-3 at 10 mM; Zea mays [Chandlee 1983]
- 4-aminoantipyrine (inhibition of catalase activity); Bacillus sp. (in: Bacteria) [Ogawa 2004]
- 5,5-dithiobis(2-nitrobenzoic acid) (complete inhibition at 0.4 mM); Capra capra [Chatterjee 1993]
- 6-Chloropurine; Escherichia coli [Kamat 2011]
- acetic acid (in vitro inhibitor); Homo sapiens [Aebi 1983]
- apigenin; Bos taurus [Krych 2013]
- ascorbate (in vitro inhibitor); Homo sapiens [Aebi 1983]
- Astragalin; Bos taurus [Krych 2013]
- azide; Brassica oleracea var. gongylodes, Rhodospirillum rubrum, Bacillus sp. (in: Bacteria) [Tayefi-Nasrabadi 2008a, Lee 2007, Wang 2008]
- azide (10 mM, no residual activity); Scedosporium boydii [Mina 2015]
- azide (catalase activity at pH 4.5, in comparison to the other two pH optima at 6.5 and 10.0, has highest sensitivity to azide); Brassica oleracea [Tayefi-Nasrabadi 2008b]
- azide (irreversible inhibitor, effective at concentrations less than1 mM); Paracoccidioides brasiliensis [Chagas 2010]
- azide (very strong inhibitor of erythrocytic CAT but a relatively weak CAT inhibitor in human hemolysates); Homo sapiens [Boehmer 2011]
- Ba2+ (partial inhibition at 2 mM); Oceanobacillus oncorhynchi [Calandrelli 2008]
- beta-mercaptoethanol; Bacillus sp. (in: Bacteria) [Wang 2008]
- BO3- (weak inhibition at 1 mM); Capra capra [Chatterjee 1993]
- BrCN (acting in vitro); Homo sapiens [Aebi 1983]
- BrCN (selective modification of the active site, only in vitro); Equus caballus [Schonbaum 1976]
- CaCl2 (irreversible loss of activity at 2 M); Halobacterium salinarum [Brown-Peterson 1995]
- CAS 1609; Homo sapiens [Boehmer 2011]
- catechol; Bos taurus [Krych 2013]
- Cd2+ (Cd2+ has a small role in the reduction of CAT activity); Talaromyces piceae [Eremin 2008]
- Cd2+ (after 48 h of exposure to 0.1 mM Cd2+, germination is unaltered, but root length and catalase activity are significantly reduced. 24 h post exposure, catalase activity is restored or even enhanced. The mechanism of catalse inactivation by Cd2+ involves oxidation of the protein structure. Cd2+ induces overexpression of catalase isoforms CatA1 and CatA2 in cotyledon and root); Helianthus annuus [Azpilicueta 2008]
- CN- (TvC-I and TvC-II, at micromolar range); Trigonopsis variabilis [Monti 2003]
- CN- (strong inhibition); Thermus brockianus [Thompson 2003]
- Co2+ (partial inhibition at 2 mM); Oceanobacillus oncorhynchi [Calandrelli 2008]
- Cr2+ (1 mM, 3% of initial activity); Pigmentiphaga sp. DL-8 [Dong 2015]
- Cu2+; Vigna mungo [Kandukuri 2012]
- Cu2+ (1 mM, 7% of initial activity); Pigmentiphaga sp. DL-8 [Dong 2015]
- Cu2+ (10 mM, 52% residual activity); Scedosporium boydii [Mina 2015]
- Cu2+ (47% inhibition at 0.2 mM); Beta vulgaris var. cicla [Dincer 2001]
- Cu2+ (55% inhibition at 0.2 mM); Capra capra [Chatterjee 1993]
- cyanide; Brassica oleracea var. gongylodes, Rhodospirillum rubrum [Tayefi-Nasrabadi 2008a, Lee 2007]
- cyanide (10 mM, no residual activity); Scedosporium boydii [Mina 2015]

References:
[Peraza 2002] Peraza, L.; Hansberg, W. Neurospora crassa catalases, singlet oxygen and cell differentiation (2002), Biol. Chem., 383, 569-575.
[Dincer 2001] Dincer, A.; Aydemir, T. Purification and characterization of catalase from chard (Beta vulgaris var. cicla) (2001), J. Enzyme Inhib., 16, 165-175.
[Calera 2000] Calera, J.A.; Sanchez-Weatherby, J.; Lopez-Medrano, R.; Leal, F. Distinctive properties of the catalase B of Aspergillus nidulans (2000), FEBS Lett., 475, 117-120.
[Yumoto 2000] Yumoto, I.; Ichihashi, D.; Iwata, H.; Istokovics, A.; Ichise, N.; Matsuyama, H.; Okuyama, H.; Kawasaki, K. Purification and characterization of a catalase from the facultatively psychrophilic bacterium Vibrio rumoiensis S-1T exhibiting high catalyse activity (2000), J. Bacteriol., 182, 1903-1909.
[Shima 1999] Shima, S.; Netrusov, A.; Sordel, M.; Wicke, M.; Hartmann, G.C.; Thauer, R.K. Purification, characterization, and primary structure of a monofunctional catalase from Methanosarcina barkeri (1999), Arch. Microbiol., 171, 317-323.
[Terzenbach 1998] Terzenbach, D.P.; Blaut, M. Purification and characterization of a catalase from the nonsulfur phototrophic bacterium Rhodobacter sphaeroides ATH 2.4.1 and its role in the oxidative stress response (1998), Arch. Microbiol., 169, 503-508.
[Fraaije 1996] Fraaije, M.W.; Roubroeks, H.P.; Hagen, W.R.; Van Berkel, W.J. Purification and characterization of an intracellular catalase-peroxidase from Penicillium simplicissimum (1996), Eur. J. Biochem., 235, 192-198.
[Brown-Peterson 1995] Brown-Peterson, N.J.; Salin, M.L. Purification and characterization of a mesohalic catalase from the halophilic bacterium Halobacterium halobium (1995), J. Bacteriol., 177, 378-384.
[Hicks 1995] Hicks, D.B. Purification of three catalase isoenzymes from facultatively alkaliphilic Bacillus firmus OF4 (1995), Biochim. Biophys. Acta, 1229, 347-355.
[Klotz 1995] Klotz, M.G.; Kim, Y.C.; Katsuwon, J. Cloning, characterization and phenotypic expression in Escherichia coli of catF, which encodes the catalytic subunit of catalyse isozyme CatF of Pseudomonas syringae (1995), Appl. Microbiol. Biotechnol., 43, 656-666.
[Chatterjee 1993] Chatterjee, U.; Sanwal, G.G. Purification and characterization of catalase from goat (Capra capra) lung (1993), Mol. Cell. Biochem., 126, 125-133.
[Brown-Petersen 1993] Brown-Petersen, N.J.; Salin, M.L. Purification of a catalase-peroxidase from Halobacterium halobium: Characterization of some unique properties of the halophilic enzyme (1993), J. Bacteriol., 175, 4197-4202.
[Nadler 1986] Nadler, V.; Goldberg, I.; Hochman, A. Comparative study of bacterial catalases (1986), Biochim. Biophys. Acta, 882, 234-241.
[Meir 1985] Meir, E.; Yagil, E. Further characterization of the two catalses Escherichia coli (1985), Curr. Microbiol., 12, 315-320.
[Aebi 1983] Aebi, H.E. Catalase. Hydrogen-peroxide:hydrogen-peroxide oxidoreductase E.C. 1.11.1.6 (1983), Methods Enzym. Anal. , 3rd Ed. (Bergmeyer, H. U. , ed. ), 3, 373-386.
[Chandlee 1983] Chandlee, J.M.; Tsaftaris, A.S.; Scandalios, J.G. Purification and partial characterization of three genetically defined catalases of maize (1983), Plant Sci. Lett., 29, 117-131.
[Yamada 1982] Yamada, T.; Tanaka, A.; Fukui, S. Properties of catalase purified from whole cells and peroxisomes of n-alkane-grown Candida tropicalis (1982), Eur. J. Biochem., 125, 517-521.
[Nies 1982] Nies, D.; Schlegel, H.G. Catalase form Comamonas compransoris (1982), J. Gen. Appl. Microbiol., 28, 311-319.
[Claiborne 1979] Claiborne, A.; Fridovich, I. Purification of the o-dianisidine peroxidase from Escherichia coli B: Physicochemical characterization and analysis of its dual catalatic and peroxidatic activities (1979), J. Biol. Chem., 254, 4245-4252.
[Jacob 1979a] Jacob, G.S.; Orme-Johnson, W.H. Catalase of Neurospora crassa. 1. Induction, purification, and physical properties (1979), Biochemistry, 18, 2967-2974.
[Miyahara 1978] Miyahara, T.; Takeda, A.; Hachimori, A.; Samejima, T. On the heterogeneity of catalase from goat liver. Purification and characterization (1978), J. Biochem., 84, 1267-1276.
[Schiefer 1976] Schiefer, S.; Teifel, W.; Kindl, H. Plant microbody proteins, I. Purification and characterization of catalase from leaves of Lens culinaris (1976), Hoppe-Seyler's Z. Physiol. Chem., 357, 163-175.
[Schonbaum 1976] Schonbaum, G.R.; Chance, B. Catalase (1976), The Enzymes, 3rd Ed. (Boyer, P. D. , ed. ), 13, 363-408.
[Switala 2002] Switala, J.; Loewen, P.C. Diversity of properties among catalases (2002), Arch. Biochem. Biophys., 401, 145-154.
[Eremin 2004] Eremin, A.N.; Makarenko, M.V.; Drozhdenyuk, A.P.; Moroz, I.V.; Mikhailova, R.V. Precipitated, coprecipitated, and carbon-mineral sorbents for isolation of extracellular catalase from Penicillium piceum F-648 (2004), Appl. Biochem. Microbiol., 40, 433-440.
[Varnado 2004] Varnado, C.L.; Hertwig, K.M.; Thomas, R.; Roberts, J.K.; Goodwin, D.C. Properties of a novel periplasmic catalase-peroxidase from Escherichia coli O157:H7 (2004), Arch. Biochem. Biophys., 421, 166-174.
[Ogawa 2004] Ogawa, J.; Sulistyaningdyah, W.T.; Li, Q.S.; Tanaka, H.; Xie, S.X.; Kano, K.; Ikeda, T.; Shimizu, S. Two extracellular proteins with alkaline peroxidase activity, a novel cytochrome c and a catalase-peroxidase, from Bacillus sp. No.13 (2004), Biochim. Biophys. Acta, 1699, 65-75.
[Thompson 2003] Thompson, V.S.; Schaller, K.D.; Apel, W.A. Purification and characterization of a novel thermo-alkali-stable catalase from Thermus brockianus (2003), Biotechnol. Prog., 19, 1292-1299.
[Chauvatcharin 2003] Chauvatcharin, N.; Vattanaviboon, P.; Switala, J.; Loewen, P.C.; Mongkolsuk, S. Cloning and characterization of katA, encoding the major monofunctional catalase from Xanthomonas campestris pv. phaseoli and characterization of the encoded catalase KatA (2003), Curr. Microbiol., 46, 83-87.
[Monti 2003] Monti, D.; Baldaro, E.; Riva, S. Separation and characterization of two catalase activities isolated from the yeast Trigonopsis variabilis (2003), Enzyme Microb. Technol., 32, 596-605.
[Ro 2003] Ro, Y.T.; Lee, H.I.; Kim, E.J.; Koo, J.H.; Kim, E.; Kim, Y.M. Purification, characterization, and physiological response of a catalase-peroxidase in Mycobacterium sp. strain JC1 DSM 3803 grown on methanol (2003), FEMS Microbiol. Lett., 226, 397-403.
[Harris 2003] Harris, A.G.; Hazell, S.L. Localisation of Helicobacter pylori catalase in both the periplasm and cytoplasm, and its dependence on the twin-arginine target protein, KapA, for activity (2003), FEMS Microbiol. Lett., 229, 283-289.
[Hoeflich 2003] Hoeflich, A.; Fettscher, O.; Preta, G.; Lahm, H.; Kolb, H.J.; Wolf, E.; Weber, M.M. Increased activity of catalase in tumor cells overexpressing IGFBP-2 (2003), Horm. Metab. Res., 35, 816-821.
[Amo 2002] Amo, T.; Atomi, H.; Imanaka, T. Unique presence of a manganese catalase in a hyperthermophilic archaeon, Pyrobaculum calidifontis VA1 (2002), J. Bacteriol., 184, 3305-3312.
[Frankenberg 2002] Frankenberg, L.; Brugna, M.; Hederstedt, L. Enterococcus faecalis heme-dependent catalase (2002), J. Bacteriol., 184, 6351-6356.
[Bailly 2004] Bailly, C.; Leymarie, J.; Lehner, A.; Rousseau, S.; Come, D.; Corbineau, F. Catalase activity and expression in developing sunflower seeds as related to drying (2004), J. Exp. Bot., 55, 475-483.
[Tavares 2003] Tavares, F.; Bernardo, L.; Sellstedt, A. Identification and expression studies of a catalase and a bifunctional catalase-peroxidase in Frankia strain R43 (2003), Plant Soil, 254, 75-81.
[Moreira 2004] Moreira, S.F.; Bailao, A.M.; Barbosa, M.S.; Jesuino, R.S.; Felipe, M.S.; Pereira, M.; de Almeida Soares, C.M. Monofunctional catalase P of Paracoccidioides brasiliensis: identification, characterization, molecular cloning and expression analysis (2004), Yeast, 21, 173-182.
[Howell 2000] Howell, M.L.; Alsabbagh, E.; Ma, J.F.; et al. AnkB, a periplasmic ankyrin-like protein in Pseudomonas aeruginosa, is required for optimal catalase B (KatB) activity and resistance to hydrogen peroxide (2000), J. Bacteriol., 182, 4545-4556.
[Kang 2006] Kang, Y.S.; Lee, D.H.; Yoon, B.J.; Oh, D.C. Purification and characterization of a catalase from photosynthetic bacterium Rhodospirillum rubrum S1 grown under anaerobic conditions (2006), J. Microbiol., 44, 185-191.
[English 1997] English, N.T.; Rankin, L.C. Antioxidant-mediated attenuation of the induction of cytochrome P450BM-3(CYP102) by ibuprofen in Bacillus megaterium ATCC 14581 (1997), Biochem. Pharmacol., 54, 443-450.
[Anderson 2001] Anderson, A.J.; Miller, C.D. Catalase activity and the survival of Pseudomonas putida, a root colonizer, upon treatment with peracetic acid. (2001), Can. J. Microbiol., 47, 222-228.
[Tayefi-Nasrabadi 2008a] Tayefi-Nasrabadi, H. Catalytic properties of three catalases from kohlrabi (Brassica oleracea gongylodes) (2008), Afr. J. Biotechnol., 7, 472-475.
[Zhao 2007] Zhao, X.; Yu, S.; Magliozzo, R.S. Characterization of the binding of isoniazid and analogues to Mycobacterium tuberculosis catalase-peroxidase (2007), Biochemistry, 46, 3161-3170.
[Moore 2008a] Moore, R.L.; Powell, L.J.; Goodwin, D.C. The kinetic properties producing the perfunctory pH profiles of catalase-peroxidases (2008), Biochim. Biophys. Acta, 1784, 900-907.
[Mondal 2008] Mondal, P.; Ray, M.; Kar, M.; Sabat, S.C. Molecular identification and properties of a light-insensitive rice catalase-B expressed in E. coli (2008), Biotechnol. Lett., 30, 563-568.
[Gelain 2008] Gelain, D.P.; de Bittencourt Pasquali, M.A.; Zanotto-Filho, A.; de Souza, L.F.; de Oliveira, R.B.; Klamt, F.; Moreira, J.C. Retinol increases catalase activity and protein content by a reactive species-dependent mechanism in Sertoli cells (2008), Chem. Biol. Interact., 174, 38-43.
[Herve-Grepinet 2008] Herve-Grepinet, V.; Veillard, F.; Godat, E.; Heuze-Vourch, N.; Lecaille, F.; Lalmanach, G. Extracellular catalase activity protects cysteine cathepsins from inactivation by hydrogen peroxide (2008), FEBS Lett., 582, 1307-1312.
[Charalabous 2007] Charalabous, P.; Risk, J.M.; Jenkins, R.; Birss, A.J.; Hart, C.A.; Smalley, J.W. Characterization of a bifunctional catalase-peroxidase of Burkholderia cenocepacia (2007), FEMS Immunol. Med. Microbiol., 50, 37-44.
[Ekanayake 2008] Ekanayake, P.M.; De Zoysa, M.; Kang, H.S.; Wan, Q.; Jee, Y.; Lee, Y.H.; Kim, S.J.; Lee, J. Cloning, characterization and tissue expression of disk abalone (Haliotis discus discus) catalase (2008), Fish Shellfish Immunol., 24, 267-278.
[Moore 2008b] Moore, R.L.; Cook, C.O.; Williams, R.; Goodwin, D.C. Substitution of strictly conserved Y111 in catalase-peroxidases: Impact of remote interdomain contacts on active site structure and catalytic performance (2008), J. Inorg. Biochem., 102, 1819-1824.
[Lee 2007] Lee, D.H.; Oh, D.C.; Oh, Y.S.; Malinverni, J.C.; Kukor, J.J.; Kahng, H.Y. Cloning and characterization of monofunctional catalase from photosynthetic bacterium Rhodospirillum rubrum S1 (2007), J. Microbiol. Biotechnol., 17, 1460-1468.
[Blackman 2008] Blackman, L.M.; Hardham, A.R. Regulation of catalase activity and gene expression during Phytophthora nicotianae development and infection of tobacco (2008), Mol. Plant Pathol., 9, 495-510.
[Tejera Garcia 2007] Tejera Garcia, N.A.; Iribarne, C.; Palma, F.; Lluch, C. Inhibition of the catalase activity from Phaseolus vulgaris and Medicago sativa by sodium chloride (2007), Plant Physiol. Biochem., 45, 535-541.
[Azpilicueta 2008] Azpilicueta, C.E.; Pena, L.B.; Tomaro, M.L.; Gallego, S.M. Modifications in catalase activity and expression in developing sunflower seedlings under cadmium stress (2008), Redox Rep., 13, 40-46.
[Eremin 2008] Eremin, A.; Moroz, I.; Mikhailova, R. Use of cadmium hydroxide gel for isolation of extracellular catalases from Penicillium piceum and characterization of purified enzymes (2008), Appl. Biochem. Microbiol., 44, 590-599.
[Wang 2008] Wang, W.; Sun, M.; Liu, W.; Zhang, B. Purification and characterization of a psychrophilic catalase from Antarctic Bacillus (2008), Can. J. Microbiol., 54, 823-828.
[Lue 2009] Lue, Z.; Sang, L.; Li, Z.; Min, H. Catalase and superoxide dismutase activities in a Stenotrophomonas maltophilia WZ2 resistant to herbicide pollution (2009), Ecotoxicol. Environ. Saf., 72, 136-143.
[Perez-Rivero 2008] Perez-Rivero, G.; Ruiz-Torres, M.P.; Diez-Marques, M.L.; Canela, A.; Lopez-Novoa, J.M.; Rodriguez-Puyol, M.; Blasco, M.A.; Rodriguez-Puyol, D. Telomerase deficiency promotes oxidative stress by reducing catalase activity (2008), Free Radic. Biol. Med., 45, 1243-1251.
[Chagas 2008] Chagas, R.F.; Bailao, A.M.; Pereira, M.; Winters, M.S.; Smullian, A.G.; Deepe, G.S.; de Almeida Soares, C.M. The catalases of Paracoccidioides brasiliensis are differentially regulated: protein activity and transcript analysis (2008), Fungal Genet. Biol., 45, 1470-1478.
[Tayefi-Nasrabadi 2008b] Tayefi-Nasrabadi, H. Some biochemical properties of catalase from kohlrabi (Brassica oleracea gongylodes) (2008), J. Biol. Sci., 8, 649-653.
[Luepertz 2008] Luepertz, R.; Chovolou, Y.; Kampoetter, A.; Waetjen, W.; Kahl, R. Catalase overexpression impairs TNF-alpha induced NF-kappaB activation and sensitizes MCF-7 cells against TNF-alpha (2008), J. Cell. Biochem., 103, 1497-1511.
[Jeoung 2007] Jeoung, J.H.; Pippig, D.A.; Martins, B.M.; Wagener, N.; Dobbek, H. HTHP: a novel class of hexameric, tyrosine-coordinated heme proteins (2007), J. Mol. Biol., 368, 1122-1131.
[Petit 2009] Petit, E.; Courtin, A.; Kloosterboer, H.J.; Rostene, W.; Forgez, P.; Gompel, A. Progestins induce catalase activities in breast cancer cells through PRB isoform: correlation with cell growth inhibition (2009), J. Steroid Biochem. Mol. Biol., 115, 153-160.
[Coe 2008] Coe, E.; Schimmer, A.D. Catalase activity and arsenic sensitivity in acute leukemia (2008), Leuk. Lymphoma, 49, 1976-1981.
[Liu 2008] Liu, D.W.; Chen, Z.W.; Xu, H.Z. Effects of leucine-enkephalin on catalase activity and hydrogen peroxide levels in the haemolymph of the Pacific Oyster (Crassostrea gigas) (2008), Molecules, 13, 864-870.
[Kampkoetter 2008] Kampkoetter, A.; Chovolou, Y.; Kulawik, A.; Roehrdanz, E.; Weber, N.; Proksch, P.; Waetjen, W. Isoflavone daidzein possesses no antioxidant activities in cell-free assays but induces the antioxidant enzyme catalase (2008), Nutr. Res., 28, 620-628.
[Kertulis-Tartar 2009] Kertulis-Tartar, G.M.; Rathinasabapathi, B.; Ma, L.Q. Characterization of glutathione reductase and catalase in the fronds of two Pteris ferns upon arsenic exposure (2009), Plant Physiol. Biochem., 47, 960-965.
[Shao 2008] Shao, N.; Beck, C.F.; Lemaire, S.D.; Krieger-Liszkay, A. Photosynthetic electron flow affects H2O2 signaling by inactivation of catalase in Chlamydomonas reinhardtii (2008), Planta, 228, 1055-1066.
[Krallish 2009] Krallish, I.; Gonta, S.; Savenkova, L. Effect of iron and aeration on superoxide dismutase and catalase activity of PHB-producing Azotobacter chroococcum (2009), Process Biochem., 44, 369-372.
[Pasquali 2008] Pasquali, M.A.; Gelain, D.P.; Zanotto-Filho, A.; de Souza, L.F.; de Oliveira, R.B.; Klamt, F.; Moreira, J.C. Retinol and retinoic acid modulate catalase activity in Sertoli cells by distinct and gene expression-independent mechanisms (2008), Toxicol. In Vitro, 22, 1177-1183.
[Calandrelli 2008] Calandrelli, V.; Gambacorta, A.; Romano, I.; Carratore, V.; Lama, L. A novel thermo-alkali stable catalase-peroxidase from Oceanobacillus oncorhynchi subsp. incaldaniensis: Purification and characterization (2008), World J. Microbiol. Biotechnol., 24, 2269-2275.
[Boehmer 2011] Boehmer, A.; Jordan, J.; Tsikas, D. High-performance liquid chromatography ultraviolet assay for human erythrocytic catalase activity by measuring glutathione as o-phthalaldehyde derivative (2011), Anal. Biochem., 410, 296-303.
[Chagas 2010] Chagas, R.F.; Bailao, A.M.; Fernandes, K.F.; Winters, M.S.; Pereira, M.; Soares, C.M. Purification of Paracoccidioides brasiliensis catalase P: subsequent kinetic and stability studies (2010), J. Biochem., 147, 345-351.
[Rahi 2011] Rahi, A.; Rehan, M.; Garg, R.; Tripathi, D.; Lynn, A.M.; Bhatnagar, R. Enzymatic characterization of catalase from Bacillus anthracis and prediction of critical residues using information theoretic measure of relative entropy (2011), Biochem. Biophys. Res. Commun., 411, 88-95.
[Hilbers 2013] Hilbers, F.; von der Hocht, I.; Ludwig, B.; Michel, H. True wild type and recombinant wild type cytochrome c oxidase from Paracoccus denitrificans show a 20-fold difference in their catalase activity (2013), Biochim. Biophys. Acta, 1827, 319-327.
[Krych 2013] Krych, J.; Gebicka, L. Catalase is inhibited by flavonoids (2013), Int. J. Biol. Macromol., 58, 148-153.
[Wang 2013] Wang, M.; Wang, L.; Zhou, Z.; Gao, Y.; Wang, L.; Shi, X.; Gai, Y.; Mu, C.; Song, L. The molecular characterization of a catalase from Chinese mitten crab Eriocheir sinensis (2013), Int. J. Immunogenet., 40, 230-240.
[Kandukuri 2012] Kandukuri, S.S.; Noor, A.; Ranjini, S.S.; Vijayalakshmi, M.A. Purification and characterization of catalase from sprouted black gram (Vigna mungo) seeds (2012), J. Chromatogr. B, 889-890, 50-54.
[Kamat 2011] Kamat, S.S.; Holmes-Hampton, G.P.; Bagaria, A.; Kumaran, D.; Tichy, S.E.; Gheyi, T.; Zheng, X.; Bain, K.; Groshong, C.; Emtage, S.; Sauder, J.M.; Burley, S.K.; Swaminathan, S.; Lindahl, P.A.; Raushel, F.M. The catalase activity of diiron adenine deaminase (2011), Protein Sci., 20, 2080-2094.
[Fu 2014] Fu, X.; Wang, W.; Hao, J.; Zhu, X.; Sun, M. Purification and characterization of catalase from marine bacterium Acinetobacter sp. YS0810 (2014), BioMed Res. Int., 2014, 409626 .
[Mina 2015] Mina, S.; Marot-Leblond, A.; Cimon, B.; Fleury, M.J.; Larcher, G.; Bouchara, J.P.; Robert, R. Purification and characterization of a mycelial catalase from Scedosporium boydii, a useful tool for specific antibody detection in patients with cystic fibrosis (2015), Clin. Vaccine Immunol., 22, 37-45 .
[Wang 1998] Wang, H.; Tokusige, Y.; Shinoyama, H.; Fujii, T.; Urakami, T. Purification and characterization of a thermostable catalase from culture broth of Thermoascus aurantiacus (1998), J. Ferment. Bioeng., 85, 169-173 .
[Dong 2015] Dong, W.; Hou, Y.; Li, S.; Wang, F.; Zhou, J.; Li, Z.; Wang, Y.; Huang, F.; Fu, L.; Huang, Y.; Cui, Z. Purification, cloning, expression, and biochemical characterization of a monofunctional catalase, KatP, from Pigmentiphaga sp. DL-8 (2015), Protein Expr. Purif., 108, 54-61 .
[Karakus 2018] Karakus, Y.; Goc, G.; Balci, S.; Yorke, B.; Trinh, C.; McPherson, M.; Pearson, A. Identification of the site of oxidase substrate binding in Scytalidium thermophilum catalase (2018), Acta Crystallogr. Sect. D, 74, 979-985 .